Xab2 (MGI:MGI:1914689)
GO-CAM causal activity model. Organism: Mus musculus.

Annotated activities:
- Xab2 has no recorded molecular function [GO_REF:0000015]
- Xab2 acts causally upstream of or within blastocyst development [PMID 15725628]